bZIP transcription factor complex, ATF1-NFIL3
Organism: Homo sapiens
Complex Portal accession: CPX-6404
Also called: NFIL3-ATF1 transcription factor complex
Assembly: Heterodimer

Transcription factor complex which binds to a specific DNA consensus sequence to regulate transcription. The DNA recognition sequence depends on the composition of the bZIP dimer with the complex either binding to the preferred region of one of the partners or to a novel bZIP cognate site.

Properties: Dimerization is mediated by the basic leucine-zipper (bZIP) 60-80 amino acid domain, consisting of a highly conserved DNA binding basic region and a more diversified leucine zipper dimerization region. The latter domain adopts an alpha helical structure where leucine, or leucine-like, side chains line up on the same side of the helix and interact with the alpha helix of the leucine zipper of the other family member to enable dimer formation. DNA binding specificity appears to be linked to low-affinity binding sites which guide transcription factors to their cognate target sites.

Gene Ontology: regulation of transcription by RNA polymerase II (GO:0006357); nucleus (GO:0005634); RNA polymerase II transcription regulatory region sequence-specific DNA binding (GO:0000977); DNA-binding transcription factor activity, RNA polymerase II-specific (GO:0000981); RNA polymerase II transcription regulator complex (GO:0090575)

Components:
1. ATF1 (Cyclic AMP-dependent transcription factor ATF-1, UniProt P18846), 1 copy
2. NFIL3 (Nuclear factor interleukin-3-regulated protein, UniProt Q16649), 1 copy

Evidence: physical interaction evidence used in manual assertion (ECO:0000353); intact:EBI-10890913
References: PMID 28186491, PMID 12871976, PMID 20102225, PMID 1655749, PMID 23661758